Adouetine Y
KEGG compound C09994

Properties
  Formula: C34H40N4O4
  Exact mass: 568.3050
  Mol weight: 568.70

Cross-references
  CAS: 19542-38-2
  PubChem: 12180
  KNApSAcK: C00001989
  NIKKAJI: J2.771.461G
